EC 1.14.13.114: 6-hydroxynicotinate 3-monooxygenase

Reaction catalysed:
- 6-hydroxynicotinate + NADH + O2 + 2 H(+) = 2,5-dihydroxypyridine + CO2 + NAD(+) + H2O
Other names: 6HNA monooxygenase; HNA-3-monooxygenase
Comments:
- The reaction is involved in the aerobic catabolism of nicotinic acid.
Class: Oxidoreductases (EC 1.-.-.-) > Acting on paired donors, with incorporation or reduction of molecular oxygen. The oxygen incorporated need not be derived from O2 (EC 1.14.-.-) > With NADH or NADPH as one donor, and incorporation of one atom of oxygen (EC 1.14.13.-)
Rhea reactions: 6-hydroxynicotinate + NADH + O2 + 2 H(+) = 2,5-dihydroxypyridine + CO2 + NAD(+) + H2O (RHEA:27333)
Cofactors recorded on its proteins: FAD (3)
Pathways recorded on its proteins:
- Cofactor degradation; nicotinate degradation (2)

Swiss-Prot proteins (3 in 3 organisms):
- Bordetella bronchiseptica (strain ATCC BAA-588 / NCTC 13252 / RB50) (Alcaligenes bronchisepticus): nicC (A0A0H3LKL4)
- Pseudomonas fluorescens: nicC (P86491)
- Pseudomonas putida (strain ATCC 47054 / DSM 6125 / CFBP 8728 / NCIMB 11950 / KT2440): nicC (Q88FY2)
